Antifungal biosynthesis in Pseudomonas aeruginosa (strain UCBPP-PA14)

Class: Antifungal biosynthesis

Member: Pyochelin synthase PchD, gene pchD (PA14_09240), UniProt A0A0H2ZF83, EC 6.2.1.61
  salicylate + holo-[ACP] + ATP => salicyl-[ACP] + AMP + diphosphate [RHEA:61648] PMID:10555976
  Function: Involved in the biosynthesis of the siderophore pyochelin (PubMed:10555976). Specifically adenylates salicylate and loads it onto the holo form of PchE via a thioester linkage to the phosphopanthetheine moiety (PubMed:10555976). Is also involved in the synthesis of the antifungal antibiotic dihydroaeruginoic acid (Dha or hydroxyphenyl-thiazolinyl-carboxylate), a precursor of pyochelin (By similarity).
  Evidence for the pathway: by similarity
Member: Pyochelin synthetase PchE, gene pchE (PA14_09270), UniProt A0A0H2ZGB9, EC 6.2.1.69
  holo-[peptidyl-carrier protein] + L-cysteine + ATP => L-cysteinyl-[peptidyl-carrier protein] + AMP + diphosphate [RHEA:61680] PMID:10555976
  Cofactors: pantetheine 4'-phosphate
  Function: Involved in the biosynthesis of the siderophore pyochelin (PubMed:10555976). Accepts salicylate activated by PchD at the first peptidyl carrier domain (ArCP), and activates and fixes one molecule of cysteine at the second peptidyl carrier domain (PCP1) via a thioester linkage to the phosphopanthetheine moiety (PubMed:10555976). Then catalyzes the condensation reaction between the salicylate bound to the first site and the cysteine bound to the second site, and the cyclization of the cysteine to form the salicyl-thiazolinyl-S-PCP1 intermediate at the second site (PubMed:10555976). When this intermediate is released by the action of a thioesterase, it produces the antifungal antibiotic dihydroaeruginoic acid (Dha or hydroxyphenyl-thiazolinyl-carboxylate) (By similarity).
  Evidence for the pathway: by similarity
